# GNG8
Organism: Homo sapiens
Identifier: Q9UK08
Protein name: Guanine nucleotide-binding protein G(I)/G(S)/G(O) subunit gamma-8

Regulation collected from pathway and interaction resources:
1. Signalling regulators without a cited paper, each inhibits GNG8: IL10 [Wang]
2. E2F4 (Transcription factor E2F4) regulates transcription of GNG8 [HTRIdb; PMID 17531812]

Intercellular roles and location: intracellular, plasma membrane